Reaction: chenodeoxycholate [side 1] = chenodeoxycholate [side 2]
Mass and charge balanced. Transport between compartments.
Compounds:
- chenodeoxycholate (MNXM727182; chebi:36234), C24H39O4, charge -1, SMILES C[C@H](CCC(=O)[O-])[C@H]1CC[C@H]2[C@@H]3[C@H](O)C[C@@H]4C[C@H](O)CC[C@]4(C)[C@H]3CC[C@]12C

The same reaction in each source database:
- BiGG: Chenodeoxycholate [model boundary] = Chenodeoxycholate [extracellular]
- BiGG: Chenodeoxycholate [model boundary] = Chenodeoxycholate [cytosol]
- BiGG: Chenodeoxycholate [endoplasmic reticulum] = Chenodeoxycholate [cytosol]
- Rhea: chenodeoxycholate(out) = chenodeoxycholate(in)
- ModelSEED: Chenodiol [inside] = Chenodiol [outside]
- VMH: chenodeoxycholate [extracellular] => chenodeoxycholate [periplasm]
- VMH: chenodeoxycholate [cytosol] => chenodeoxycholate [endoplasmic reticulum]

Names: Chenodeoxycholate exchange; Sink for Chenodeoxycholate; Facilitated diffusion; chenodeoxycholate export

Source identifiers: BiGG EX_C02528_e, BiGG SK_C02528_c, BiGG r0994, Rhea 75051, ModelSEED rxn40935, VMH C02528tex, VMH r0994
MetaNetX MNXR105415
